Pathway figure: Contribution of Autophagy-Lysosomal Pathway in the Exosomal Secretion of Alpha-Synuclein and Its Impact in the Progression of Parkinson’s Disease
Paper: Contribution of Autophagy-Lysosomal Pathway in the Exosomal Secretion of Alpha-Synuclein and Its Impact in the Progression of Parkinson’s Disease. Denisse Sepúlveda, et al. Front Mol Neurosci. 2022;15:805087. PMC8891570, F2

Caption: Contribution of autophagy-lysosomal pathway and α-syn secreted in Parkinson’s disease. (A) In normal conditions, it is possible to detect monomers of alpha-synuclein (α-syn), which are degraded by Ubiquitin Proteasome System (UPS), and oligomers of α-syn are efficiently degraded by Autophagy-Lysosomal (ALP) pathway or can be secreted by exosomes. Both degradation and secretion processes occur in a coordinate balance. (B) On Parkinson’s Disease condition, abundant oligomers and fibrils of α-syn are formed, and it less degraded by autophagy due to an impairment of this pathway, and it is possible to observe an increased secretion of α-syn by exosomes.
